A KEGG ortholog group

[Functional classification]
* KEGG Orthology (KO) > Brite Hierarchies > Protein families: genetic information processing > Ribosome biogenesis
* Ribosome biogenesis > Prokaryotic type > Other maturation factors

Name of this ortholog: ribosome-associated protein
KEGG ortholog K09710
Symbol: ybeB

[Genes in model organisms]
* Escherichia coli K-12 MG1655: rsfS
* Bacillus subtilis subsp. subtilis 168: yqeL
* Mycobacterium tuberculosis H37Rv: Rv2420c
* Pseudomonas aeruginosa PAO1: PA4005
* Synechocystis sp. PCC 6803: slr1886

[Cross-references]
* COG: COG0799

[References]
* Jiang M et al. The Escherichia coli GTPase CgtAE is involved in late steps of large ribosome assembly. J Bacteriol 188:6757-70 (2006) doi:10.1128/JB.00444-06
* Hauser R et al. RsfA (YbeB) proteins are conserved ribosomal silencing factors. PLoS Genet 8:e1002815 (2012) doi:10.1371/journal.pgen.1002815
